oxybenzone
Prodiamesa olivacea, Comparative Toxicogenomics Database, MeSH C005290

Oxybenzone affects the expression of mRNA:
- CAT (PMID 32861021)

Oxybenzone results in increased expression of mRNA:
- CYP4G15 (PMID 32861021)
